Candidate Homo sapiens genes, from OCR of the figure and alias matching: PTEN, IRS1, EIF4E

Paper: PMC3864542
Pathway figure: What a Tangled Web We Weave: Emerging Resistance Mechanisms to Inhibition of the Phosphoinositide 3-kinase Pathway
